Relations of Homo sapiens PIGV in Comparative Toxicogenomics Database, through Pathway Commons

PIGV controls consumption of D-mannopyranose [PMID 15623507].
PIGV controls production of glycosylphosphatidylinositol [PMID 15623507].
PIGV is affected by (-)-epigallocatechin 3-gallate [PMID 22079256]; 17beta-estradiol [PMID 31614463]; Arsenic [PMID 25304211]; acrylamide [PMID 32763439]; benzo[a]pyrene [PMID 27901495]; bisphenol A [PMID 31601247]; cisplatin [PMID 27392435, 27594783]; cobalt dichloride [PMID 19376846]; copper(II) sulfate [PMID 19549813]; cyclosporin A [PMID 20106945, 25562108]; fulvestrant [PMID 31601247]; methotrexate [PMID 24449571]; methylmercury chloride [PMID 28001369]; ochratoxin A [PMID 19287073]; phenobarbital [PMID 19159669]; potassium chromate [PMID 22079256]; sodium arsenite [PMID 28589171]; testosterone [PMID 33359661]; valproic acid [PMID 25979313].